EC 3.2.1.1: alpha-amylase (BRENDA) (part 26 of 48)

Source tissue:
- alpha-amylase production, the addition of cAMP to the medium containing glucose does not result in the repression of enzyme synthesis. The addition of 1% maltose to the starch arginine medium results in a twofold enhancement in enzyme titers. Polyurethane foam-immobilzed cells secret alpha-amylase, which is higher than that with the free cells; Geobacillus thermoleovorans [Rao 2009]
- amylase synthesis in strain N8 optimally occurs at 15°C and pH 10.0 on agar plates containing starch. Optimization of growth conditions, overview; Bacillus subtilis [Arabaci 2018]
- bacterial strain TSI-2 is Gram-positive, with long and branching, filamentous hyphae. It grows optimally in the range of 45-60°C and pH 6-8, and it secretes alpha-amylase optimally at 50°C, pH 7.0, and 2 days of incubation time; Laceyella sacchari [Shukla 2016]
- culture growth in optimized starch broth; Tepidimonas fonticaldi [Allala 2019]
- culture is grown in medium containing potato starch at 0.2% w/v; Haloterrigena turkmenica [Santorelli 2016]
- global Kruskal-Wallis comparison of BGTG-1 expression in all male body parts except tergal gland tissues do not show significant differences. Nongravid female head, wing, gut, tergite, and carcass tissues all show significantly lower BGTG-1 expression compared to male tergal gland tissue. Kruskal-Wallis analysis also revealed significant BGTG-1 expression differences among different body tissues of adult females; Blattella germanica [Myers 2018]
- grows on maltose; Streptomyces coelicolor A3 [Homaei 2016]
- grows on soluble starch; Bacillus cereus [Homaei 2016]
- grows on starch; Anoxybacillus flavithermus [Homaei 2016]
- growth on enzyme production medium, optimum pH 4.5; Alternaria alternata, Alternaria tenuissima [Shafique 2010]
- in solid fermentation, the best substrate is wheat bran, compared to rice husks and sunflower oil meal, fermentation method optimization, overview; Penicillium brevicompactum [Balkan 2010]
- infective juvenile of the nematode, three isozymes, alpha-amylase I is the major isozyme; Heterorhabditis bacteriophora [Mohamed 2004]
- isolation of amylolytic strains, determination of optimal growth parameters, overview. Bacillus cereus grows best at 60°C, pH 7.0; Bacillus cereus [Awasthi 2018]
- isolation of amylolytic strains, determination of optimal growth parameters, overview. Bacillus licheniformis grows best at 60°C, pH 7.0-8.0; Bacillus licheniformis [Awasthi 2018]
- isolation of amylolytic strains, determination of optimal growth parameters, overview. Brevibacillus borstelensis grows best at 60°C, pH 8.0; Brevibacillus borstelensis [Awasthi 2018]
- isolation of amylolytic strains, determination of optimal growth parameters, overview. Brevibacillus sp. grows best at 60°C, pH 7.0; Brevibacillus sp. [Awasthi 2018]
- koji culture; Aspergillus awamori [Matsubara 2004]
- localization of CCAP production in the cell body of the ingluvial ganglion, CCAP is then transported via nerve fibers to the midgut muscle layer; Periplaneta americana [Sakai 2004]
- maximal enzyme production after 50 h culture growth. Lactose is the best carbon source befor sucrose, dextrose, and starch, while yeast extract or casein are the best nitrogen sources, overview; Bacillus sp. (in: Bacteria) [Pancha 2010]
- no transcription in the gill, mantle, and abductor muscle; Haliotis discus discus [Nikapitiya 2009]
- optimal cell growth at pH 6.5-7.5 and 50°C, spectrum of carbon sources used for growth by strain HRO10, optimal conditions for enzyme productio, overview; Geobacillus thermodenitrificans [Ezeji 2005]
- optimal culture growth at 52-55°C and pH 8.0 on soluble starch and NH4Cl, overview; Bacillus subtilis [Das 2004]
- optimization of culture conditions, solid fermentation on different oil cakes, good enzyme production on groundnut oil cake, best enzyme production on groundnut oil and coconut oil cake combination in a ratio of 1:1, or on wheat bran with coconut oil cake; Aspergillus oryzae [Ramachandran 2004]
- optimization of culture medium and high temperature conditions for the deep-sea high-salt thermophile culture, detailed overview. The resulting extracellular production is increased by 5 times and reaches 6.40 U/ml. Establishment of a high-temperature batch culture of the thermophile in a 15 L house designed bioreactor. Analysis of the effects of dissolved oxygen on cell growth and alpha-amylase production in bioreactor; Geobacillus sp. 4j [Jiang 2016]
- optimization of the enzyme production method, overview. Best at pH 6.0, 37°C for 48 h; Bacillus sp. MB6 [Paul 2017]
- plate culture method produces high enzyme activity, overview; Penicillium chrysogenum [Balkan 2005]
- production of alpha-amylase in solid state fermentation from mutated strain; Microbacterium foliorum [Roohi 2018]
- soli fermentation on spent-brewing grains; Aspergillus oryzae [Patel 2005]
- solid state fermentation; Penicillium griseofulvum [Ertan 2006]
- strain 4j is grown in an alpha-amylase producing medium containing soluble starch as the sole carbon source at 60°C; Geobacillus sp. 4j [Jiang 2015]
- strain BKL20 produces thermostable alkaline alpha-amylase, optimization of culture conditions, overview; Bacillus sp. (in: Bacteria) [Kubrak 2010]
- strain TSI2 optimally produces alpha-amylase at 50°C and pH 7.0 on agar agar medium; Laceyella sacchari [Shukla 2015]
- the enzyme is produced and stored in the salivary glands and the pancreas. It is secreted into the digestive tract, eventually into the blood stream and is excreted in the urine; Homo sapiens [Pierre 1984]
- the pancreatic enzyme and the salivary enzyme are true isoenzymes since they are coded by separate gene loci which are closely linked on the same chromosome; Homo sapiens [Foo 1984]
- three A3OE lines (A4, A10 and A17) show between 40 and 100fold higher levels of alpha-amylase than their negative segregants (A4N, A10N and A17N); Triticum aestivum [Ral 2016]
- tissue-specific expression during larval development, overview; Pagrus pagrus [Darias 2006]
- alimentary canal; Mesocentrotus nudus [Nakatani 1996]
- alimentary canal (highest transcription levels in the hepatopancreas, followed by digestive tract tissue); Haliotis discus discus [Nikapitiya 2009]
- blood; Homo sapiens [Hillmann 1974]
- bulb; Tulipa gesneriana [Ranwala 2000]
- callus; Oryza sativa [Kitajima 2009]
- caryopsis; Triticum aestivum [Zhang 2005]
- cell culture (isolated from a deep-sea hydrothermal vent); Thermococcus sp. [Wang 2008]
- central nervous system (ventral nerve cord); Periplaneta americana [Sakai 2004]
- commercial preparation; Bacillus amyloliquefaciens, Bacillus licheniformis, Aspergillus oryzae, Bacillus subtilis, Homo sapiens, Saccharomyces cerevisiae [Fitter 2004, Bravo Rodriguez 2006, Yoon 2005, Duy 2005, Tee 2009, Lo Piparo 2008, Siddiqui 2010, Kim 2014, Zhao 2018]
- commercial preparation (from pancreas); Sus scrofa [Yoon 2005, Funke 2005]
- commercial preparation (from porcine pancreas); Sus scrofa [Wang 2018]
- commercial preparation (pancreatic alpha-amylase); Sus scrofa [Duy 2005]
- commercial preparation (purified enzyme from salivary gland); Homo sapiens [Kandra 2005]
- cotyledon; Carthamus tinctorius [Ben Elarbi 2009]
- culture condition:peptone-grown cell (a good nitrogen source); Streptomyces gulbargensis [Syed 2009]
- culture condition:starch-grown cell (a good carbon source, optimum yield is obtained, when the cells are grown in a minimal medium containing 1% (w/v) starch); Streptomyces gulbargensis [Syed 2009]
- culture medium; Fusidium sp., Aspergillus awamori, Alicyclobacillus acidocaldarius, Sclerotinia sclerotiorum [Ohno 1992, Bhella 1985, Schwermann 1994, Ben Abdelmalek-Khedher 2008]
- culture supernatant (activity tested, purified from); Bacillus subtilis [Cho 2007]
- endosperm; Triticum aestivum [Zhang 2005, Ral 2016]
- gastrointestinal endocrine cell; Periplaneta americana [Sakai 2004]
- germinated grain; Hordeum vulgare [Buckow 2007]
- gut; Acanthoscelides obtectus [Franco 2005]
- heart; Salmo salar [Froystad 2006]
- hepatopancreas (highest transcription levels in the hepatopancreas, followed by digestive tract tissue); Haliotis discus discus [Nikapitiya 2009]
- honey; Apis mellifera [Babacan 2005, Babacan 2007]
- ingluvial ganglion (cell body); Periplaneta americana [Sakai 2004]
- intestine; Oncorhynchus mykiss, Gadus morhua, Salmo salar, Homo sapiens [Froystad 2006, Meng 2013]
- intestine (isoenzymes alpha-I1 and alpha-I2); Ascaris suum [Zoltowska 2001]
- larva; Tenebrio molitor, Callosobruchus chinensis, Zabrotes subfasciatus, Acanthoscelides obtectus, Tribolium castaneum, Tribolium confusum, Tecia solanivora, Callosobruchus maculatus, Ephestia kuehniella, Alphitobius diaperinus [Buonocore 1976a, Buonocore 1976b, Podoler 1971, Pelegrini 2006, Franco 2005, Lin 2006a, Jbilou 2008, Bandani 2006, Valencia-Jimenez 2008b, Pelegrini 2008, Pytelkova 2009, Cruz 2018]
- larva (midgut); Morimus funereus [Dojnov 2008]
- liver; Mus musculus, Salmo salar [Schibler 1982, Froystad 2006]
- mantle; Mytilus galloprovincialis [Lombrana 2005]
- midgut; Zabrotes subfasciatus, Acanthoscelides obtectus, Callosobruchus maculatus, Glyphodes pyloalis, Ephestia kuehniella [Pelegrini 2008, Yezdani 2010, Pytelkova 2009]
- midgut (in the endocrine cells and the ingluvial ganglion of the muscle layer); Periplaneta americana [Sakai 2004]
- midgut (larva); Morimus funereus [Dojnov 2008]
- midgut (larvaeal); Alphitobius diaperinus [Cruz 2018]
- muscle; Ascaris suum [Zoltowska 2001]
- muscle (of midgut); Periplaneta americana [Sakai 2004]
- mycelium; Aspergillus oryzae, Thermomyces dupontii [Bhanja Dey 2015, Wang 2019]
- mycelium (grown on orange peel under solid state fermentation); Trichoderma pseudokoningii [Abdulaal 2018]
- mycelium (optimization of alpha-amylase production, optimum fermentation conditions are 3.07% dextrose, 1.085% peptone, pH 6.0, and incubation temperature 27.27°C. The predicted optimum alpha-amylase activity is 991.82 U/ml/min); Streptomyces fragilis [Nithya 2017]
- mycelium (the culture is grown on raw sago starch); Aspergillus flavus [Karim 2018]
- pancreas; Homo sapiens, Mus musculus, Sus scrofa, Struthio camelus, Salmo salar [Pierre 1984, Rauscher 1984a, Wahlefeld 1984, Foo 1984, Schibler 1982, Kluh 1979, Svensson 1994, Rick 1974, Hobbs 1974, Nahoum 2000, Oosthuizen 1994, Rydberg 2002, D'Amico 2003, Li 2005, Yoon 2005, Duy 2005, Funke 2005, Zhuo 2004, Granger 2007, Maurus 2008, Bijttebier 2007, Froystad 2006, Guzman-Partida 2007, Geng 2008, Tarling 2008]
- pancreas; further papers [Karthic 2008, Gopal 2008, Hou 2008, Pelegrini 2008, Larson 2010, Narita 2009, Cipolla 2012, Kashani-Amin 2013, Wang 2018]
- pancreas (normal pancreas and transplantable pancreatic acinar carcinoma); Rattus norvegicus [Reddy 1987]
- pancreas (pancreatic and parotid enzyme are each products of different genes); Rattus norvegicus [Sanders 1972]
- pancreas (pancreatic juice); Homo sapiens [Stiefel 1973]
- parotid gland; Sus scrofa, Homo sapiens [Furuichi 1989, Stiefel 1973]
- parotid gland (pancreatic and parotid enzyme are each products of different genes); Rattus norvegicus [Sanders 1972]
- parotid gland (two families of isoenzymes: family A comprising isoenzymes 5, 3 and 1 and family B, comprising isoenzymes 4 and 2); Homo sapiens [Keller 1971]
- peel; Citrus sinensis [Mohamed 2010]
- root; Chaerophyllum bulbosum [Geoffriau 2005]

References:
[Ohno 1992] Ohno, N.; Ijuin, T.; Song, S.; Uchiyama, S.; Shinoyama, H.; Ando, A.; Fujii, T. Purification and Properties of Amylases Extracellularly Produced by an Imperfect Fungus, Fusidium sp. BX-1 in a Glycerol Medium. (1992), Biosci. Biotechnol. Biochem., 56, 465-471.
[Furuichi 1989] Furuichi, Y.; Takahashi, T. Purification and characterization of porcine salivary amylase (1989), Agric. Biol. Chem., 53, 293-294.
[Reddy 1987] Reddy, M.K.; Heda, G.D.; Reddy, J.K. Purification and characterization of alpha-amylase from rat pancreatic acinar carcinoma. Comparison with pancreatic alpha-amylase (1987), Biochem. J., 242, 681-687.
[Bhella 1985] Bhella, R.S.; Altosaar, I. Purification and some properties of the extracellular alpha-amylase from Aspergillus awamori (1985), Can. J. Microbiol., 31, 149-153.
[Pierre 1984] Pierre, K.J.; Tung, K.K. alpha-Amylase. UV-method with maltotetraose (1984), Methods Enzym. Anal. , 3rd Ed. (Bergmeyer, H. U. , ed. ), 4, 146-151.
[Rauscher 1984a] Rauscher, E. alpha-Amylase. UV-method with maltoheptaose (1984), Methods Enzym. Anal. , 3rd Ed. (Bergmeyer, H. U. , ed. ), 4, 152-157.
[Wahlefeld 1984] Wahlefeld, A.W. alpha-Amylase. Determination with coloured insoluble substrates (1984), Methods Enzym. Anal. , 3rd Ed. (Bergmeyer, H. U. , ed. ), 4, 161-167.
[Foo 1984] Foo, Y.; Rosalki, S.B. Isoenzymes of alpha-amylase (1984), Methods Enzym. Anal. , 3rd Ed. (Bergmeyer, H. U. , ed. ), 4, 167-177.
[Schibler 1982] Schibler, U.; Pittet, A.C.; Young, R.A.; Hagenbuechle, O.; Tosi, M.; Gellman, S.; Wellauer, P.K. The mouse alpha-amylase multigene family. Sequence organization of members expressed in the pancreas, salivary gland and liver (1982), J. Mol. Biol., 155, 247-266.
[Kluh 1979] Kluh, I. Hog pancreatic alpha-amylase. Preparation and characterization (1979), Collect. Czech. Chem. Commun., 44, 288-294.
[Buonocore 1976a] Buonocore, V.; Poerio, E.; Pace, W.; Petrucci, T.; Silano, V.; Tomasi, M. Interaction of Tenebrio molitor L. alpha-amylase with a wheat flour protein inhibitor (1976), FEBS Lett., 67, 202-206.
[Buonocore 1976b] Buonocore, V.; Poerio, E.; Silano, V.; Tomasi, M. Physical and catalytic properties of alpha-amylase from Tenebrio molitor L. larvae (1976), Biochem. J., 153, 621-625.
[Svensson 1994] Svensson, B. Protein engineering in the alpha-amylase family: catalytic mechanism, substrate specificity and stability (1994), Plant Mol. Biol., 25, 141-157.
[Rick 1974] Rick, W.; Stegbauer, H.P. alpha-Amylase. Messung der reduzierenden Gruppen (1974), Methods Enzym. Anal. , 3rd Ed. (Bergmeyer, H. U. , ed. ), 1, 919-923.
[Schwermann 1994] Schwermann, B.; Pfau, K.; Liliensiek, B.; Schleyer, M.; Fischer, T.; Bakker, E.P. Purification, properties and structural aspects of a thermoacidophilic alpha-amylase from Alicyclobacillus acidocaldarius ATCC 27009. Insight into acidostability of proteins (1994), Eur. J. Biochem., 226, 981-991.
[Stiefel 1973] Stiefel, D.J.; Keller, P.J. Preparation and some properties of human pancreatic amylase including a comparison with human parotid amylase (1973), Biochim. Biophys. Acta, 302, 345-361.
[Sanders 1972] Sanders, T.G.; Rutter, W.J. Molecular properties of rat pancreatic and parotid alpha-amylase (1972), Biochemistry, 11, 130-136.
[Keller 1971] Keller, P.J.; Kauffman, D.L.; Allan, B.A.; Williams, B.L. Further studies on the structural differences between the isoenzymes of human parotid alpha-amylase (1971), Biochemistry, 10, 4867-4874.
[Podoler 1971] Podoler, H.; Applebaum, S.W. The alpha-amylase of the beetle Callosobruchus chinensis. Properties (1971), Biochem. J., 121, 321-325.
[Hobbs 1974] Hobbs, J.R.; Aw, S.E. Messung nach elektrophoretischer Trennung (1974), Methods Enzym. Anal. , 3rd Ed. (Bergmeyer, H. U. , ed. ), 1, 943-949.
[Nakatani 1996] Nakatani, H.; Kobayashi, I. Enzymatic properties of alpha-amylase from sea urchin, Strongylocentrotus nudas (1996), Comp. Biochem. Physiol. B, 113, 383-386.
[Nahoum 2000] Nahoum, V.; Roux, G.; Anton, V.; Rouge, P.; Puigserver, A.; Bischoff, H.; Henrissat, B.; Payan, F. Crystal structures of human pancreatic alpha-amylase in complex with carbohydrate and proteinaceous inhibitors (2000), Biochem. J., 346, 201-208.
[Oosthuizen 1994] Oosthuizen, V.; Naude, R.J.; Oelofsen, W.; Muramoto, K.; Kamiya, H. Ostrich, pancreatic alpha-amylase: kinetic properties, amino terminal sequence and subsite structure (1994), Int. J. Biochem., 26, 1313-1321.
[Hillmann 1974] Hillmann, G. Messung durch Endpunktbestimmung auf Papier (1974), Methods Enzym. Anal. , 3rd Ed. (Bergmeyer, H. U. , ed. ), 1, 936-943.
[Zoltowska 2001] Zoltowska, K. Purification and characterization of alpha-amylases from the intestine and muscle of Ascaris suum (Nematoda) (2001), Acta Biochim. Pol., 48, 763-774.
[Rydberg 2002] Rydberg, E.H.; Li, C.; Maurus, R.; Overall, C.M.; Brayer, G.D.; Withers, S.G. Mechanistic analyses of catalysis in human pancreatic alpha-amylase: detailed kinetic and structural studies of mutants of three conserved carboxylic acids (2002), Biochemistry, 41, 4492-4502.
[D'Amico 2003] D'Amico, S.; Gerday, C.; Feller, G. Temperature adaptation of proteins: engineering mesophilic-like activity and stability in a cold-adapted alpha-amylase (2003), J. Mol. Biol., 332, 981-988.
[Ranwala 2000] Ranwala, A.P.; Miller, W.B. Purification and characterization of an endoamylase from tulip (Tulipa gesneriana) bulbs (2000), Physiol. Plant., 109, 388-395.
[Geoffriau 2005] Geoffriau, E.; Suel, A.; Briard, M.; Peron, J.Y.; Garay, O.J. Evolution of amylase activity in tuberous-rooted chervil (Chaerophyllum bulbosum L.) roots during storage at various temperatures (2005), Acta Hortic., 682, 1153-1157.
[Pelegrini 2006] Pelegrini, P.B.; Murad, A.M.; Grossi-de-Sa, M.F.; Mello, L.V.; Romeiro, L.A.; Noronha, E.F.; Caldas, R.A.; Franco, O.L. Structure and enzyme properties of Zabrotes subfasciatus alpha-amylase (2006), Arch. Insect Biochem. Physiol., 61, 77-86.
[Kandra 2005] Kandra, L.; Zajacz, A.; Remenyik, J.; Gyemant, G. Kinetic investigation of a new inhibitor for human salivary alpha-amylase (2005), Biochem. Biophys. Res. Commun., 334, 824-828.
[Fitter 2004] Fitter, J.; Haber-Pohlmeier, S. Structural stability and unfolding properties of thermostable bacterial alpha-amylases: a comparative study of homologous enzymes (2004), Biochemistry, 43, 9589-9599.
[Li 2005] Li, C.; Begum, A.; Numao, S.; Park, K.H.; Withers, S.G.; Brayer, G.D. Acarbose rearrangement mechanism implied by the kinetic and structural analysis of human pancreatic alpha-amylase in complex with analogues and their elongated counterparts (2005), Biochemistry, 44, 3347-3357.
[Das 2004] Das, K.; Doley, R.; Mukherjee, A.K. Purification and biochemical characterization of a thermostable, alkaliphilic, extracellular alpha-amylase from Bacillus subtilis DM-03, a strain isolated from the traditional fermented food of India (2004), Biotechnol. Appl. Biochem., 40, 291-298.
[Bravo Rodriguez 2006] Bravo Rodriguez, V.; Jurado Alameda, E.; Martinez Gallegos, J.F.; Reyes Requena, A.; Garcia Lopez, A.I. Enzymatic hydrolysis of soluble starch with an alpha-amylase from Bacillus licheniformis (2006), Biotechnol. Prog., 22, 718-722.
[Ramachandran 2004] Ramachandran, S.; Patel, A.K.; Nampoothiri, K.M.; Chandran, S.; Szakacs, G.; Soccol, C.R.; Pandey, A. Alpha amylase from a fungal culture grown on oil cakes and its properties (2004), Braz. Arch. Biol. Technol., 47, 309-317.
[Ezeji 2005] Ezeji, T.C.; Wolf, A.; Bahl, H. Isolation, characterization, and identification of Geobacillus thermodenitrificans HRO10, an alpha-amylase and alpha-glucosidase producing thermophile (2005), Can. J. Microbiol., 51, 685-693.
[Mohamed 2004] Mohamed, M.A. Purification and characterization of alpha-amylase from the infective juveniles of the nematode Heterorhabditis bacteriophora (2004), Comp. Biochem. Physiol. B, 139, 1-9.
[Lombrana 2005] Lombrana, M.; Suarez, P.; San Juan, F. Two forms of alpha-amylase in mantle tissue of Mytilus galloprovincialis: purification and molecular properties of form II (2005), Comp. Biochem. Physiol. B, 142, 56-66.
[Darias 2006] Darias, M.J.; Murray, H.M.; Gallant, J.W.; Astola, A.; Douglas, S.E.; Yufera, M.; Martinez-Rodriguez, G. Characterization of a partial alpha-amylase clone from red porgy (Pagrus pagrus): expression during larval development (2006), Comp. Biochem. Physiol. B, 143, 209-218.
[Sakai 2004] Sakai, T.; Satake, H.; Minakata, H.; Takeda, M. Characterization of crustacean cardioactive peptide as a novel insect midgut factor: isolation, localization, and stimulation of alpha-amylase activity and gut contraction (2004), Endocrinology, 145, 5671-5678.
[Yoon 2005] Yoon, S.; Robyt, J.F. Activation and stabilization of 10 starch-degrading enzymes by Triton X-100, polyethylene glycols, and polyvinyl alcohols (2005), Enzyme Microb. Technol., 37, 556-562.
[Patel 2005] Patel, A.K.; Nampoothiri, K.M.; Ramachandran, S.; Szakacs, G.; Pandey, A. Partial purification and characterization of alpha-amylase produced by Aspergillus oryzae using spent-brewing grains (2005), Indian J. Biotechnol., 4, 336-341.
[Franco 2005] Franco, O.L.; Melo, F.R.; Mendes, P.A.; Paes, N.S.; Yokoyama, M.; Coutinho, M.V.; Bloch, C.; Grossi-de-Sa, M.F. Characterization of two Acanthoscelides obtectus alpha-amylases and their inactivation by wheat inhibitors (2005), J. Agric. Food Chem., 53, 1585-1590.
[Matsubara 2004] Matsubara, T.; Ben Ammar, Y.; Anindyawati, T.; Yamamoto, S.; Ito, K.; Iizuka, M.; Minamiura, N. Degradation of raw starch granules by alpha-amylase purified from culture of Aspergillus awamori KT-11 (2004), J. Biochem. Mol. Biol., 37, 422-428.
[Duy 2005] Duy, C.; Fitter, J. Thermostability of irreversible unfolding alpha-amylases analyzed by unfolding kinetics (2005), J. Biol. Chem., 280, 37360-37365.
[Babacan 2005] Babacan, S.; Rand, A.G. Purification of amylase from honey (2005), J. Food Sci., 70, C413-C418.
[Funke 2005] Funke, I.; Melzig, M.F. Effect of different phenolic compounds on alpha-amylase activity: screening by microplate-reader based kinetic assay (2005), Pharmazie, 60, 796-797.
[Zhang 2005] Zhang, H.; Shen, W.B.; Zhang, W.; Xu, L.L. A rapid response of beta-amylase to nitric oxide but not gibberellin in wheat seeds during the early stage of germination (2005), Planta, 220, 708-716.
[Balkan 2005] Balkan, B.; Ertan, F. Production and properties of alpha-amylase from Penicillium chrysogenum and its application in starch hydrolysis (2005), Prep. Biochem. Biotechnol., 35, 169-178.
[Ertan 2006] Ertan, F.; Yagar, H.; Balkan, B. Some properties of free and immobilized alpha-amylase from Penicillium griseofulvum by solid state fermentation (2006), Prep. Biochem. Biotechnol., 36, 81-91.
[Zhuo 2004] Zhuo, H.; Payan, F.; Qian, M. Crystal structure of the pig pancreatic alpha-amylase complexed with rho-nitrophenyl-alpha-D-maltoside-flexibility in the active site (2004), Protein J., 23, 379-387.
[Lin 2006a] Lin, Y.H.; Peng, W.Y.; Huang, Y.C.; Guan, H.H.; Hsieh, Y.C.; Liu, M.Y.; Chang, T.; Chen, C.J. Purification, crystallization and preliminary X-ray crystallographic analysis of rice bifunctional alpha-amylase/subtilisin inhibitor from Oryza sativa (2006), Acta Crystallogr. Sect. F, 62, 743-745.
[Granger 2007] Granger, D.A.; Kivlighan, K.T.; el-Sheikh, M.; Gordis, E.B.; Stroud, L.R. Salivary alpha-amylase in biobehavioral research: recent developments and applications (2007), Ann. N. Y. Acad. Sci., 1098, 122-144.
[Maurus 2008] Maurus, R.; Begum, A.; Williams, L.K.; Fredriksen, J.R.; Zhang, R.; Withers, S.G.; Brayer, G.D. Alternative catalytic anions differentially modulate human alpha-amylase activity and specificity (2008), Biochemistry, 47, 3332-3344.
[Bijttebier 2007] Bijttebier, A.; Goesaert, H.; Delcour, J.A. Temperature impacts the multiple attack action of amylases (2007), Biomacromolecules, 8, 765-772.
[Jbilou 2008] Jbilou, R.; Amri, H.; Bouayad, N.; Ghailani, N.; Ennabili, A.; Sayah, F. Insecticidal effects of extracts of seven plant species on larval development, alpha-amylase activity and offspring production of Tribolium castaneum (Herbst) (Insecta: Coleoptera: Tenebrionidae) (2008), Biores. Technol., 99, 959-964.
[Buckow 2007] Buckow, R.; Weiss, U.; Heinz, V.; Knorr, D. Stability and catalytic activity of alpha-amylase from barley malt at different pressure-temperature conditions (2007), Biotechnol. Bioeng., 97, 1-11.
[Bandani 2006] Bandani, A.R.; Balvasi, A. Comparison of alpha-amylase activity in larval stages of flour beetles, Tribolium confusum (Coleoptera: Tenebionidae) (2006), Commun. Agric. Appl. Biol. Sci., 71, 537-541.
[Froystad 2006] Froystad, M.K.; Lilleeng, E.; Sundby, A.; Krogdahl, A. Cloning and characterization of alpha-amylase from Atlantic salmon (Salmo salar L.) (2006), Comp. Biochem. Physiol. A, 145, 479-492.
[Dojnov 2008] Dojnov, B.; Bozic, N.; Nenadovic, V.; Ivanovic, J.; Vujcic, Z. Purification and properties of midgut alpha-amylase isolated from Morimus funereus (Coleoptera: Cerambycidae) larvae (2008), Comp. Biochem. Physiol. B, 149, 153-160.
[Babacan 2007] Babacan, S.; Rand, A.G. Characterization of honey amylase (2007), J. Food Sci., 72, C050-C055.
[Cho 2007] Cho, M.H.; Park, S.E.; Lee, M.H.; Ha, S.J.; Kim, H.Y.; Kim, M.J.; Lee, S.J.; Madsen, S.M.; Park, C.S. Extracellular secretion of a maltogenic amylase from Lactobacillus gasseri ATCC33323 in Lactococcus lactis MG1363 and its application on the production of branched maltooligosaccharides (2007), J. Microbiol. Biotechnol., 17, 1521-1526.
[Guzman-Partida 2007] Guzman-Partida, A.M.; Jatomea-Fino, O.; Robles-Burgueno, M.R.; Ortega-Nieblas, M.; Vazquez-Moreno, L. Characterization of alpha-amylase inhibitor from Palo Fierro seeds (2007), Plant Physiol. Biochem., 45, 711-715.
[Wang 2008] Wang, S.; Lu, Z.; Lu, M.; Qin, S.; Liu, H.; Deng, X.; Lin, Q.; Chen, J. Identification of archaeon-producing hyperthermophilic alpha-amylase and characterization of the alpha-amylase (2008), Appl. Microbiol. Biotechnol., 80, 605-614.
[Tee 2009] Tee, B.L.; Kaletunc, G. Immobilization of a thermostable alpha-amylase by covalent binding to an alginate matrix increases high temperature usability (2009), Biotechnol. Prog., 25, 436-445.
[Valencia-Jimenez 2008b] Valencia-Jimenez, A.; Arboleda, J.W.; Lopez Avila, A.; Grossi-de-Sa, M.F. Digestive alpha-amylases from Tecia solanivora larvae (Lepidoptera: Gelechiidae): response to pH, temperature and plant amylase inhibitors (2008), Bull. Entomol. Res., 98, 575-579.
[Geng 2008] Geng, P.; Qiu, F.; Zhu, Y.; Bai, G. Four acarviosin-containing oligosaccharides identified from Streptomyces coelicoflavus ZG0656 are potent inhibitors of alpha-amylase (2008), Carbohydr. Res., 343, 882-892.
[Tarling 2008] Tarling, C.A.; Woods, K.; Zhang, R.; Brastianos, H.C.; Brayer, G.D.; Andersen, R.J.; Withers, S.G. The search for novel human pancreatic alpha-amylase inhibitors: high-throughput screening of terrestrial and marine natural product extracts (2008), ChemBioChem, 9, 433-438.
[Nikapitiya 2009] Nikapitiya, C.; Oh, C.; Whang, I.; Kim, C.G.; Lee, Y.H.; Kim, S.J.; Lee, J. Molecular characterization, gene expression analysis and biochemical properties of alpha-amylase from the disk abalone, Haliotis discus discus (2009), Comp. Biochem. Physiol. B, 152, 271-281.
[Karthic 2008] Karthic, K.; Kirthiram, K.S.; Sadasivam, S.; Thayumanavan, B. Identification of alpha amylase inhibitors from Syzygium cumini Linn seeds (2008), Indian J. Exp. Biol., 46, 677-680.
[Gopal 2008] Gopal, B.A.; Singh, S.A.; Muralikrishna, G. Porcine pancreatic alpha amylase and its isoforms--effect of deglycosylation by peptide-N-glycosidase F (2008), Int. J. Biol. Macromol., 43, 100-105.
[Syed 2009] Syed, D.G.; Agasar, D.; Pandey, A. Production and partial purification of alpha-amylase from a novel isolate Streptomyces gulbargensis (2009), J. Ind. Microbiol. Biotechnol., 36, 189-194.
[Lo Piparo 2008] Lo Piparo, E.; Scheib, H.; Frei, N.; Williamson, G.; Grigorov, M.; Chou, C.J. Flavonoids for controlling starch digestion: structural requirements for inhibiting human alpha-amylase (2008), J. Med. Chem., 51, 3555-3561.
[Ben Abdelmalek-Khedher 2008] Ben Abdelmalek-Khedher, I.; Urdaci, M.C.; Limam, F.; Schmitter, J.M.; Marzouki, M.N.; Bressollier, P. Purification, characterization, and partial primary sequence of a major-maltotriose-producing alpha-amylase, ScAmy43, from Sclerotinia sclerotiorum (2008), J. Microbiol. Biotechnol., 18, 1555-1563.
[Hou 2008] Hou, W.; Li, Y.; Zhang, Q.; Wei, X.; Peng, A.; Chen, L.; Wei, Y. Triterpene acids isolated from Lagerstroemia speciosa leaves as alpha-glucosidase inhibitors (2008), Phytother. Res., 23, 614-618.
[Pelegrini 2008] Pelegrini, P.B.; Lay, F.T.; Murad, A.M.; Anderson, M.A.; Franco, O.L. Novel insights on the mechanism of action of alpha-amylase inhibitors from the plant defensin family (2008), Proteins, 73, 719-729.
[Rao 2009] Rao, J.L.; Satyanarayana, T. Hyperthermostable, Ca(2+)-independent, and high maltose-forming alpha-amylase production by an extreme thermophile Geobacillus thermoleovorans: Whole cell immobilization (2009), Appl. Biochem. Biotechnol., 159, 464-477.
[Mohamed 2010] Mohamed, S.A.; Drees, E.A.; El-Badry, M.O.; Fahmy, A.S. Biochemical properties of alpha-amylase from peel of Citrus sinensis cv. Abosora (2010), Appl. Biochem. Biotechnol., 160, 2054-2065.
[Larson 2010] Larson, S.B.; Day, J.S.; McPherson, A. X-ray crystallographic analyses of pig pancreatic alpha-amylase with limit dextrin, oligosaccharide, and alpha-cyclodextrin (2010), Biochemistry, 49, 3101-3115.
[Ben Elarbi 2009] Ben Elarbi, M.; Khemiri, H.; Jridi, T.; Ben Hamida, J. Purification and characterization of alpha-amylase from safflower (Carthamus tinctorius L.) germinating seeds (2009), C. R. Biol., 332, 426-432.
[Yezdani 2010] Yezdani, E.; Sendi, J.J.; Zibaee, A.; Ghadamyari, M. Enzymatic properties of alpha-amylase in the midgut and the salivary glands of mulberry moth, Glyphodes pyloalis Walker (Lepidoptera: Pyralidae) (2010), C. R. Biol., 333, 17-22.
[Pytelkova 2009] Pytelkova, J.; Hubert, J.; Lepsik, M.; Sobotnik, J.; Sindelka, R.; Krizkova, I.; Horn, M.; Mares, M. Digestive alpha-amylases of the flour moth Ephestia kuehniella--adaptation to alkaline environment and plant inhibitors (2009), FEBS J., 276, 3531-3546.
[Narita 2009] Narita, Y.; Inouye, K. Kinetic analysis and mechanism on the inhibition of chlorogenic acid and its components against porcine pancreas alpha-amylase isozymes I and II (2009), J. Agric. Food Chem., 57, 9218-9225.
[Kitajima 2009] Kitajima, A.; Asatsuma, S.; Okada, H.; Hamada, Y.; Kaneko, K.; Nanjo, Y.; Kawagoe, Y.; Toyooka, K.; Matsuoka, K.; Takeuchi, M.; Nakano, A.; Mitsui, T. The rice alpha-amylase glycoprotein is targeted from the Golgi apparatus through the secretory pathway to the plastids (2009), Plant Cell, 21, 2844-2858.
[Kubrak 2010] Kubrak, O.I.; Storey, J.M.; Storey, K.B.; Lushchak, V.I. Production and properties of alpha-amylase from Bacillus sp. BKL20 (2010), Can. J. Microbiol., 56, 279-288.
[Pancha 2010] Pancha, I.; Jain, D.; Shrivastav, A.; Mishra, S.K.; Shethia, B.; Mishra, S.; V P, M.; Jha, B. A thermoactive alpha-amylase from a Bacillus sp. isolated from CSMCRI salt farm (2010), Int. J. Biol. Macromol., 47, 288-291.
[Shafique 2010] Shafique, S.; Bajwa, R.; Shafique, S. alpha-Amylase production by toxigenic fungi (2010), Nat. Prod. Res., 24, 1449-1456.
[Balkan 2010] Balkan, B.; Ertan, F. The production of a new fungal alpha-amylase degraded the raw starch by means of solid-state fermentation (2010), Prep. Biochem. Biotechnol., 40, 213-228.
[Siddiqui 2010] Siddiqui, K.S.; Poljak, A.; De Francisci, D.; Guerriero, G.; Pilak, O.; Burg, D.; Raftery, M.J.; Parkin, D.M.; Trewhella, J.; Cavicchioli, R. A chemically modified alpha-amylase with a molten-globule state has entropically driven enhanced thermal stability (2010), Protein Eng. Des. Sel., 23, 769-780.
[Cipolla 2012] Cipolla, A.; Delbrassine, F.; Da Lage, J.L.; Feller, G. Temperature adaptations in psychrophilic, mesophilic and thermophilic chloride-dependent alpha-amylases (2012), Biochimie, 94, 1943-1950.
[Kashani-Amin 2013] Kashani-Amin, E.; Larijani, B.; Ebrahim-Habibi, A. Neohesperidin dihydrochalcone: presentation of a small molecule activator of mammalian alpha-amylase as an allosteric effector (2013), FEBS Lett., 587, 652-658.
[Kim 2014] Kim, K.T.; Rioux, L.E.; Turgeon, S.L. Alpha-amylase and alpha-glucosidase inhibition is differentially modulated by fucoidan obtained from Fucus vesiculosus and Ascophyllum nodosum (2014), Phytochemistry, 98, 27-33.
[Meng 2013] Meng, P.; Xie, C.; Geng, P.; Qi, X.; Zheng, F.; Bai, F. Inhibitory effect of components from Streptomyces species on alpha-glucosidase and alpha-amilase of different origin (2013), Prikl. Biokhim. Mikrobiol., 49, 181-189.
[Nithya 2017] Nithya, K.; Muthukumar, C.; Kadaikunnan, S.; Alharbi, N.S.; Khaled, J.M.; Dhanasekaran, D. Purification, characterization, and statistical optimization of a thermostable alpha-amylase from desert actinobacterium Streptomyces fragilis DA7-7 (2017), 3 Biotech, 7, 350 .
[Karim 2018] Karim, K.M.R.; Husaini, A.; Sing, N.N.; Sinang, F.M.; Roslan, H.A.; Hussain, H. Purification of an alpha amylase from Aspergillus flavus NSH9 and molecular characterization of its nucleotide gene sequence (2018), 3 Biotech, 8, 204 .
[Bhanja Dey 2015] Bhanja Dey, T.; Banerjee, R. Purification, biochemical characterization and application of alpha-amylase produced by Aspergillus oryzae IFO-30103 (2015), Biocatal. Agricult. Biotechnol., 4, 83-90 .
[Awasthi 2018] Awasthi, M.K.; Wong, J.W.C.; Kumar, S.; Awasthi, S.K.; Wang, Q.; Wang, M.; Ren, X.; Zhao, J.; Chen, H.; Zhang, Z. Biodegradation of food waste using microbial cultures producing thermostable alpha-amylase and cellulase under different pH and temperature (2018), Biores. Technol., 248, 160-170 .
[Abdulaal 2018] Abdulaal, W.H. Purification and characterization of alpha-amylase from Trichoderma pseudokoningii (2018), BMC Biochem., 19, 4 .
[Myers 2018] Myers, A.J.; Gondhalekar, A.D.; Fardisi, M.; Pluchar, K.D.; Saltzmann, K.D.; Bennett, G.W.; Scharf, M.E. RNA interference and functional characterization of a tergal gland alpha amylase in the German cockroach, Blattella germanica L. (2018), Insect Mol. Biol., 27, 143-153 .
[Zhao 2018] Zhao, L.; Wang, F.; Lu, Q.; Liu, R.; Tian, J.; Huang, Y. Study on interaction between human salivary alpha-amylase and Sorghum procyanidin tetramer binding characteristics and structural analysis (2018), Int. J. Biol. Macromol., 118, 1136-1141 .
[Wang 2018] Wang, M.; Shi, J.; Wang, L.; Hu, Y.; Ye, X.; Liu, D.; Chen, J. Inhibitory kinetics and mechanism of flavonoids from lotus (Nelumbo nucifera Gaertn.) leaf against pancreatic alpha-amylase (2018), Int. J. Biol. Macromol., 120, 2589-2596 .
[Wang 2019] Wang, Y.C.; Zhao, N.; Ma, J.W.; Liu, J.; Yan, Q.J.; Jiang, Z.Q. High-level expression of a novel alpha-amylase from Thermomyces dupontii in Pichia pastoris and its application in maltose syrup production (2019), Int. J. Biol. Macromol., 127, 683-692 .
[Allala 2019] Allala, F.; Bouacem, K.; Boucherba, N.; Azzouz, Z.; Mechri, S.; Sahnoun, M.; Benallaoua, S.; Hacene, H.; Jaouadi, B.; Bouanane-Darenfed, A. Purification, biochemical, and molecular characterization of a novel extracellular thermostable and alkaline alpha-amylase from Tepidimonas fonticaldi strain HB23 (2019), Int. J. Biol. Macromol., 132, 558-574 .
[Homaei 2016] Homaei, A.; Ghanbarzadeh, M.; Monsef, F. Biochemical features and kinetic properties of alpha-amylases from marine organisms (2016), Int. J. Biol. Macromol., 83, 306-314 .
[Shukla 2016] Shukla, R.J.; Singh, S.P. Structural and catalytic properties of immobilized alpha-amylase from Laceyella sacchari TSI-2 (2016), Int. J. Biol. Macromol., 85, 208-216 .
[Santorelli 2016] Santorelli, M.; Maurelli, L.; Pocsfalvi, G.; Fiume, I.; Squillaci, G.; La Cara, F.; Del Monaco, G.; Morana, A. Isolation and characterisation of a novel alpha-amylase from the extreme haloarchaeon Haloterrigena turkmenica (2016), Int. J. Biol. Macromol., 92, 174-184 .
[Roohi 2018] Roohi, A.; Kuddus, M. Strain improvement studies on Microbacterium foliorum GA2 for production of alpha-amylase in solid state fermentation Biochemical characteristics and wash performance analysis at low temperatures (2018), J. Gen. Appl. Microbiol., 63, 347-354 .
[Cruz 2018] Cruz, W.O.; Sinhori, G.G.C.; de Lima, C.A.R.; Pontes, E.G. Biochemical properties of alpha-amylase from midgut of Alphitobius diaperinus (Panzer) (Coleoptera Tenebrionidae) larvae (2018), Neotrop. Entomol., 47, 698-708 .
[Ral 2016] Ral, J.P.; Whan, A.; Larroque, O.; Leyne, E.; Pritchard, J.; Dielen, A.S.; Howitt, C.A.; Morell, M.K.; Newberry, M. Engineering high alpha-amylase levels in wheat grain lowers Falling Number but improves baking properties (2016), Plant Biotechnol. J., 14, 364-376 .
[Jiang 2016] Jiang, T.; Huang, M.; He, H.; Lu, J.; Zhou, X.; Cai, M.; Zhang, Y. Bioprocess exploration for thermostable alpha-amylase production of a deep-sea thermophile Geobacillus sp. in high-temperature bioreactor (2016), Prep. Biochem. Biotechnol., 46, 620-627 .
[Arabaci 2018] Arabaci, N.; Arikan, B. Isolation and characterization of a cold-active, alkaline, detergent stable alpha-amylase from a novel bacterium Bacillus subtilis N8 (2018), Prep. Biochem. Biotechnol., 48, 419-426 .
[Shukla 2015] Shukla, R.; Singh, S. Characteristics and thermodynamics of alpha-amylase from thermophilic actinobacterium, Laceyella sacchari TSI-2 (2015), Process Biochem., 50, 2128-2136 .
[Paul 2017] Paul, J.; Lall, B.; Jadhav, S.; Tiwari, K. Parameters optimization and kinetics study of alpha-amylase enzyme of Bacillus sp. MB6 isolated from vegetable waste (2017), Process Biochem., 52, 123-129 .
[Jiang 2015] Jiang, T.; Cai, M.; Huang, M.; He, H.; Lu, J.; Zhou, X.; Zhang, Y. Characterization of a thermostable raw-starch hydrolyzing alpha-amylase from deep-sea thermophile Geobacillus sp. (2015), Protein Expr. Purif., 114, 15-22 .